Pathway figure: Plasma Oxylipin Signature Provides a Deep Phenotyping of Metabolic Syndrome Complementary to the Clinical Criteria
Paper: The Plasma Oxylipin Signature Provides a Deep Phenotyping of Metabolic Syndrome Complementary to the Clinical Criteria. Céline Dalle, et al. Int J Mol Sci. 2022 Oct;23(19):11688. PMC9570185, F3
Candidate Mus musculus genes, from OCR of the figure and alias matching: Gla, Ada, Dpa, bh

Caption: Biological origin of the candidate oxylipins discriminating participants with MetS. Metabolic pathway showing all oxylipins (n = 54) and the fatty acids (n = 25) (represented by circles and squares, respectively) measured in the Discovery and Replication cross-sectional studies. Pathways of oxylipins biosynthesis derived from omega-6 PUFAs (a), omega-3 PUFAs (b) and SFA/MUFAs (c). The oxylipins selected in the Discovery and Replication studies (candidates oxylipins n = 29) are highlighted in color. Differences in concentration between controls and MetS participants in the Discovery study are highlighted in red (higher concentration in CardMetS group vs. Control), green (lower concentration in CardMetS group vs. Control) or gray (no difference). Dash lines represent indirect pathways including intermediate metabolites. Size of nodes represents the fold change between the two groups. Significant oxylipins from Wilcoxon signed-rank are represented by a star. LA: Linoleic Acid; GLA: γ-Linolenic Acid; DGLA: Dihomo-γ-Linolenic Acid; AA: Arachidonic Acid; AdA: Adrenic Acid; DPA: Docosapentaenoic Acid; ALA: α-Linolenic Acid; EPA: Eicosapentaenoic Acid; DHA: Docosahexaenoic Acid; PUFA: PolyUnsaturated Fatty Acids; SFA: Saturated Fatty Acids; MUFA: MonoUnsaturated Fatty Acids.
